One‐carbon metabolic pathway
Maternal folate, one‐carbon metabolism and pregnancy outcomes. Tanja Jankovic‐Karasoulos, et al. Matern Child Nutr. 2021 Jan;17(1):e13064. PMC7729528, F1

The one‐carbon metabolic pathway. Folate, as 5‐methyl‐THF, serves as the substrate for metabolic transformation of homocysteine to methionine via MTR. Methionine is converted to S‐adenosylmethionine (SAM), which serves as the principal methyl donor for methylation. Vitamin B12 acts as an intermediate methyl carrier during the MTR‐catalysed re‐methylation of Hcy to methionine, cycling between two states, cobalamin (I) and methylcobalamin (III) via TCN II. Cobalamin (I) is a strong reductant that can be oxidised to produce inactive cobalamin (II), which undergoes reductive methylation to methylcobalamin (III) via the MTRR enzyme using SAM as the methyl donor. Choline derived betaine can also serve as a methyl donor for the conversion of Hcy to methionine. B6, vitamin B6; B12, vitamin B12 (cobalamin, in various oxidative forms); CH 3, methyl group; DHF, Dihydrofolate; Hcy, homocysteine; MTHFR, methylenetetrahydrofolate reductase; MTR, methionine synthase; MTRR, methionine synthase reductase; SAM, S‐Adenosylmethionine; SAH, S‐adenosylhomocysteine; TCN II, Transcobalamin II; THF, tetrahydrofolate. Modified after Furness et al. (2008)

Automatic matches of the figure's words to Homo sapiens gene names (unchecked): TCN2, MTR, MTHFD1, MTHFR, MTRR
Automatic matches of the figure's words to Mus musculus gene names (unchecked): Tcn2, Mtr, Mthfd1, Mthfr, Mtrr
